Organism: Homo sapiens
Category: Metabolite Pathway / Drug Action

Description:
Ephedrine is an alpha and beta-adrenergic agonist indicated to treat hypotension under anesthesia, allergic conditions, bronchial asthma, and nasal congestion. It is administered as an intravenous injection, and can be found under the brand names Akovaz, Bronkaid, Corphedra, Emerphed, Primatene, and Rezipres. Ephedrine increases blood pressure by stimulating heart rate and cardiac output and variably increasing peripheral resistance. It causes bronchodilation due to the activation of beta-adrenergic receptors in the lungs. Ephedrine is a direct and indirect sympathomimetic amine. As a direct effect, ephedrine activates alpha-adrenergic and beta-adrenergic receptors. Ephedrine acts as an agonist of alpha-1, beta-1 and beta-2-adrenergic receptors. The stimulation of alpha-1-adrenergic receptors causes the constriction of veins and a rise in blood pressure, the stimulation of beta-1-adrenergic receptors increases cardiac chronotropy and inotropy, and the stimulation of beta-2-adrenergic receptors causes vasodilation and bronchodilation. At the alpha-1 adrenergic receptor, ephedrine acts as a vasoconstrictor by contracting the smooth muscles. Ephedrine activates the alpha-1 adrenergic receptor which activates the Gq protein cascade. This activates Phospolipase C which catalyzes Phosphatidylinositol 4,5-bisphosphate into Inositol 1,4,5-trisphosphate and Diacylglycerol. Diacylglycerol activates protain kinase C which activates the voltage-dependent calcium channel, allowing calcium to enter the cell. Inositol 1,4,5-trisphosphate activates Inositol 1,4,5-trisphosphate receptor on the sarcoplasmic reticulum which also allows calcium to enter the cell from the sarcoplasmic reticulum. This high concentration of calcium in the cytosol attaches to calmodulin which activates Myosin light chain kinase. This enzyme catalyzes Myosin light chain 3 into myosin LC-P which causes myosin to bind to actin and contract the muscle cell. The contraction of this smooth muscle causes the blood vessel to constrict. Some side effects of using ephedrine may include blurred vision, irregular heartbeat, headache, and tiredness.

Proteins:
Protein kinase C alpha type (PRKCA, P17252); Voltage-dependent P/Q-type calcium channel subunit alpha-1A (CACNA1A, O00555); Voltage-dependent L-type calcium channel subunit beta-1 (CACNB1, Q02641); Voltage-dependent calcium channel subunit alpha-2/delta-2 (CACNA2D2, Q9NY47); Inositol 1,4,5-trisphosphate receptor type 1 (ITPR1, Q14643); Myosin light chain kinase, smooth muscle (MYLK, Q15746); Alpha-1A adrenergic receptor (ADRA1A, P35348); Myosin light chain 3 (MYL3, P08590); Serine/threonine-protein phosphatase PP1-beta catalytic subunit (PPP1CB, P62140); Calmodulin-1 (CALM1, P0DP23); Phospholipase; Calmodulin; Kinase

Genes in the diagram:
GNAQ, PLCB1

Compounds and other labels in the diagram:
Activation; Adenosine triphosphate; Calcium; diacylglycerol; Ephedrine; Inositol 1,4,5-trisphosphate; Magnesium; Manganese; Phosphatidylinositol 4,5-bisphosphate; Protein

References:
PMID 29126136, PMID 12648290, PMID 973934, PMID 3417683, PMID 3357795, PMID 2789520, PMID 10198165, PMID 8575746, PMID 9160829, PMID 6385987, PMID 7925473, PMID 12508121, PMID 11118617, PMID 10760467

Pathway: Ephedrine A1-Adrenergic Vasoconstriction Action Pathway (SMP0126498)